Relations of Homo sapiens HOMEZ in Comparative Toxicogenomics Database, through Pathway Commons
Gene-to-gene relations here were derived automatically, often by joining two papers through a shared chemical. They need not mean that one gene acts on the other.

HOMEZ has its expression controlled by INS [PMID 28628672]; NOG [PMID 27188386].
HOMEZ is affected by 3-isobutyl-1-methyl-7H-xanthine [PMID 28628672]; 4,4'-sulfonyldiphenol [PMID 28628672]; FR900359 [PMID 37730182]; avobenzone [PMID 31016361]; benzo[a]pyrene [PMID 26238291]; bisphenol A [PMID 28628672, 31601247]; bisphenol F [PMID 28628672]; cadmium atom [PMID 35301059]; copper(II) sulfate [PMID 19549813]; dexamethasone [PMID 28628672]; dioxygen [PMID 24236059]; dorsomorphin [PMID 27188386]; entinostat [PMID 26272509, 27188386]; fulvestrant [PMID 31601247]; indometacin [PMID 28628672]; iron dichloride [PMID 35984750]; lead(0) [PMID 28903495]; leflunomide [PMID 28988120]; methylmercury chloride [PMID 28001369]; panobinostat [PMID 27188386]; trichostatin A [PMID 15901671, 24935251]; urethane [PMID 28818685]; valproic acid [PMID 15901671, 23179753, 25979313, 26272509, 27188386].